Differential expression and enrichment analyses in monozygotic twins discordant for psychiatric disorders
Integrative ceRNA network analysis in monozygotic twins reveals shared and disorder-specific molecular signatures in major psychiatric disorders. Chenglin Lu, et al. BMC Psychiatry. 2026;26(NA). PMC13011503, F1

Overview of differential expression and enrichment analyses in monozygotic twins discordant for psychiatric disorders. (A) Flowchart illustrating the comprehensive analytical pipeline employed in this study. (B) Differential expression patterns of mRNAs and lncRNAs across MZ twins discordant for BD (BDC twins), MDD (MDC twins), and SCZ (SDC twins). Red dots represent significant differentially expressed (DE) RNAs (p-values < 0.01), while turquoise dots indicate RNAs with p-values between 0.01 and 0.05. (C) Dot plots of enriched Gene Ontology (GO) terms, including biological process (GO-BP), cellular component (GO-CC) and molecular function (GO-MF), and kyoto encyclopedia of genes and genomes (KEGG) pathways associated with the DE-RNAs in BD, MDD and SCZ. Only terms with p-value < 0.05 are displayed
